MNXR199323: reaction in the MetaNetX namespace

Reaction: 4,6-bis(glutathion-S-yl)-2,5-dichloroisophthalonitril + glutathione = 2,4,6-tris(glutathion-S-yl)-5-chloroisophthalonitril + H(+) + chloride
Mass and charge balanced.
Compounds:
- 4,6-bis(glutathion-S-yl)-2,5-dichloroisophthalonitril (MNXM1132854; metacycM:CPD-24313), C28H30Cl2N8O12S2, charge -2, SMILES N#CC1=C(Cl)C(C#N)=C(SC[C@H](NC(=O)CC[C@H]([NH3+])C(=O)[O-])C(=O)NCC(=O)[O-])C(Cl)=C1SC[C@H](NC(=O)CC[C@H]([NH3+])C(=O)[O-])C(=O)NCC(=O)[O-]
- glutathione (MNXM490899; chebi:57925), C10H16N3O6S, charge -1, SMILES [NH3+][C@@H](CCC(=O)N[C@@H](CS)C(=O)NCC(=O)[O-])C(=O)[O-]
- 2,4,6-tris(glutathion-S-yl)-5-chloroisophthalonitril (MNXM1132855; metacycM:CPD-24314), C38H45ClN11O18S3, charge -3, SMILES N#CC1=C(SC[C@H](NC(=O)CC[C@H]([NH3+])C(=O)[O-])C(=O)NCC(=O)[O-])C(Cl)=C(SC[C@H](NC(=O)CC[C@H]([NH3+])C(=O)[O-])C(=O)NCC(=O)[O-])C(C#N)=C1SC[C@H](NC(=O)CC[C@H]([NH3+])C(=O)[O-])C(=O)NCC(=O)[O-]
- H(+) (MNXM1; mnx:PROTON), H, charge 1, SMILES [H+]
- chloride (MNXM735978; chebi:17996), Cl, charge -1, SMILES [Cl-]

The same reaction in each source database:
- MetaCyc RXN-22467: glutathione + 4,6-bis(glutathion-S-yl)-2,5-dichloroisophthalonitril => 2,4,6-tris(glutathion-S-yl)-5-chloroisophthalonitril + chloride + H+
